EC 1.1.1.44: phosphogluconate dehydrogenase (NADP+-dependent, decarboxylating) (BRENDA) (part 9 of 9)
Reaction: 6-phospho-D-gluconate + NADP+ = D-ribulose 5-phosphate + CO2 + NADPH + H+

Protein in Euglena gracilis: gnd (B2NIV9) (fragment. Its is proposed that plastid-lacking excavata acquire cyanobacterial gnd genes via eukaryote-to-eukaryote lateral gene transfer or primary endosymbiotic gene transfer early in eukaryotic evolution, and then lose either their pre-existing or cyanobacterial gene) [Maruyama 2008]
Names used in Euglena gracilis: 6-phosphogluconate dehydrogenase [Maruyama 2008]

Protein in Gloeochaete wittrockiana: gnd (B2NIW3) (fragment. Its is proposed that plastid-lacking excavata acquire cyanobacterial gnd genes via eukaryote-to-eukaryote lateral gene transfer or primary endosymbiotic gene transfer early in eukaryotic evolution, and then lose either their pre-existing or cyanobacterial gene) [Maruyama 2008]
Names used in Gloeochaete wittrockiana: 6-phosphogluconate dehydrogenase [Maruyama 2008]

Protein in Peranema trichophorum: gnd (B2NIW0) (fragment. Its is proposed that plastid-lacking excavata acquire cyanobacterial gnd genes via eukaryote-to-eukaryote lateral gene transfer or primary endosymbiotic gene transfer early in eukaryotic evolution, and then lose either their pre-existing or cyanobacterial gene) [Maruyama 2008]
Names used in Peranema trichophorum: 6-phosphogluconate dehydrogenase [Maruyama 2008]

Protein in Klebsiella pneumoniae NTUH-K2044: gnd (Q762L5) [Chen 2010]
Substrates and products in Klebsiella pneumoniae NTUH-K2044: 6-phospho-D-gluconate + NADP+ -> D-ribulose 5-phosphate + CO2 + NADPH + H+ [Chen 2010]

Protein in Escherichia coli BW25113: studied in [Sandoval 2015]
Natural substrates and products in Escherichia coli BW25113: 6-phospho-D-gluconate + NADP+ -> D-ribulose 5-phosphate + CO2 + NADPH + H+ [Sandoval 2015]

Protein in Streptomyces lividans TK24: studied in [Jin 2017]
Natural substrates and products in Streptomyces lividans TK24: 6-phospho-D-gluconate + NADP+ -> D-ribulose 5-phosphate + CO2 + NADPH + H+ [Jin 2017]

Protein in Arthrospira platensis NIES-39: D4ZTT4 [Ito 2018]
Natural substrates and products in Arthrospira platensis NIES-39: 6-phospho-D-gluconate + NADP+ -> D-ribulose 5-phosphate + CO2 + NADPH + H+ [Ito 2018]

Protein in Streptococcus pneumoniae WU2: studied in [Daniely 2006]

Natural substrates and products in Azospirillum brasilense Cd: 6-phospho-D-gluconate + NADP+ -> D-ribulose 5-phosphate + CO2 + NADPH + H+ [Leyva 2008]

Protein in Ustilago maydis 521: UMAG_02577 (A0A0D1CRJ9) [Kremp 2020]

Protein in Saccharomyces cerevisiae BY4742: GND1 (P38720), GND2 (P53319) (GND1 (P38720): MATalpha his3DELTA1 leu2DELTA0 lys2DELTA0 ura3DELTA0; GND2 (P53319): MATalpha his3DELTA1 leu2DELTA0 lys2DELTA0 ura3DELTA0) [Kwolek-Mirek 2019]

References:
[Daniely 2006] Daniely, D.; Portnoi, M.; Shagan, M.; Porgador, A.; Givon-Lavi, N.; Ling, E.; Dagan, R.; Mizrachi Nebenzahl, Y. Pneumococcal 6-phosphogluconate-dehydrogenase, a putative adhesin, induces protective immune response in mice (2006), Clin. Exp. Immunol., 144, 254-263.
[Maruyama 2008] Maruyama, S.; Misawa, K.; Iseki, M.; Watanabe, M.; Nozaki, H. Origins of a cyanobacterial 6-phosphogluconate dehydrogenase in plastid-lacking eukaryotes (2008), BMC Evol. Biol., 8, 151.
[Chen 2010] Chen, Y.Y.; Ko, T.P.; Chen, W.H.; Lo, L.P.; Lin, C.H.; Wang, A.H. Conformational changes associated with cofactor/substrate binding of 6-phosphogluconate dehydrogenase from Escherichia coli and Klebsiella pneumoniae: Implications for enzyme mechanism (2010), J. Struct. Biol., 169, 25-35.
[Leyva 2008] Leyva, L.A.; Bashan, Y. Activity of two catabolic enzymes of the phosphogluconate pathway in mesquite roots inoculated with Azospirillum brasilense Cd (2008), Plant Physiol. Biochem., 46, 898-904.
[Sandoval 2015] Sandoval, J.M.; Arenas, F.A.; Garcia, J.A.; Diaz-Vasquez, W.A.; Valdivia-Gonzalez, M.; Sabotier, M.; Vasquez, C.C. Escherichia coli 6-phosphogluconate dehydrogenase aids in tellurite resistance by reducing the toxicant in a NADPH-dependent manner (2015), Microbiol. Res., 177, 22-27.
[Kremp 2020] Kremp, M.; Bittner, E.; Martorana, D.; Klingenberger, A.; Stehlik, T.; Boelker, M.; Freitag, J. Non-AUG translation initiation generates peroxisomal isoforms of 6-phosphogluconate dehydrogenase in fungi (2020), Front. Cell Dev. Biol., 8, 251 .
[Kwolek-Mirek 2019] Kwolek-Mirek, M.; Maslanka, R.; Molon, M. Disorders in NADPH generation via pentose phosphate pathway influence the reproductive potential of the Saccharomyces cerevisiae yeast due to changes in redox status (2019), J. Cell. Biochem., 120, 8521-8533 .
[Jin 2017] Jin, X.M.; Chang, Y.K.; Lee, J.H.; Hong, S.K. Effects of increased NADPH concentration by metabolic engineering of the pentose phosphate pathway on antibiotic production and sporulation in Streptomyces lividans TK24 (2017), J. Microbiol. Biotechnol., 27, 1867-1876 .
[Ito 2018] Ito, S.; Osanai, T. Single amino acid change in 6-phosphogluconate dehydrogenase from Synechocystis conveys higher affinity for NADP+ and altered mode of inhibition by NADPH (2018), Plant Cell Physiol., 59, 2452-2461 .